MSL1 (MSL complex subunit 1)
Homo sapiens, CollecTRI2

Regulator class: candidate transcription cofactor
Content: signed links from curated resources and from text mining of abstracts (ExTRI2); counts in brackets are statements of an increase or a decrease

Activated targets (2):
- MPO (myeloperoxidase): ExTRI2; PMID 27752292
- PRTN3 (proteinase 3): ExTRI2; PMID 27752292

Repressed targets (1):
- SNAI1 (snail family transcriptional repressor 1): ExTRI2; PMID 35416545

Targets with no sign in the literature, given a positive sign by the database's default rules (2):
- STAT3 (signal transducer and activator of transcription 3): ExTRI2; PMID 37279389
- CD276 (CD276 molecule): ExTRI2; PMID 33431797, 33931605, 37938233
